PIP4K2A (Homo sapiens): relations recorded in Recon X
Pathway Commons derived these pairs by rule from the database's reactions. Any PMIDs belong to those reactions, and may not test the pair.

PIP4K2A catalyses a step that follows the step catalysed by HCST [PMID 7624799, 7628435, 7713498, 8246984, 9113989, 9211928 and 6 more]; PI4K2A [PMID 164238, 7852364, 8662589, 8841185, 8955136, 12324459]; PI4KB [PMID 164238, 7852364, 8662589, 8841185, 8955136, 9043658 and 5 more]; PIK3C2A [PMID 7624799, 7628435, 7713498, 8246984, 9043658, 9113989 and 7 more]; PIK3C2B [PMID 7624799, 7628435, 7713498, 8246984, 9043658, 9113989 and 7 more]; PIK3C2G [PMID 7624799, 7628435, 7713498, 8246984, 9043658, 9113989 and 7 more]; PIK3C3 [PMID 2538472, 7624799, 7628435, 7713498, 8246984, 9043658 and 9 more]; PIK3CA [PMID 7624799, 7628435, 7713498, 8246984, 9043658, 9113989 and 7 more]; PIK3CB [PMID 7624799, 7628435, 7713498, 8246984, 9113989, 9211928 and 6 more]; PIK3CD [PMID 7624799, 7628435, 7713498, 8246984, 9113989, 9211928 and 6 more]; PIK3CG [PMID 2538472, 7624799, 7628435, 7713498, 8246984, 9043658 and 9 more]; PIK3R1 [PMID 7624799, 7628435, 7713498, 8246984, 9113989, 9211928 and 6 more]; PIK3R2 [PMID 7624799, 7628435, 7713498, 8246984, 9113989, 9211928 and 6 more]; PIK3R3 [PMID 7624799, 7628435, 7713498, 8246984, 9113989, 9211928 and 6 more]; PIK3R5 [PMID 7624799, 7628435, 7713498, 8246984, 9113989, 9211928 and 6 more]; PLD1 [PMID 3135804, 9211928, 10231032, 10358929, 11493657]; TPTE2 [PMID 7556092, 9211928, 9367831, 10231032, 10358929, 11493657].
PIP4K2A catalyses a step that precedes the step catalysed by HCST [PMID 164238, 2174051, 7624799, 7713498, 7852364, 8246984 and 5 more]; PI4K2A [PMID 9211928, 9367159, 10231032, 10358929, 11493657]; PI4KB [PMID 9043658, 9211928, 9367159, 10231032, 10358929, 11493657]; PIK3C2A [PMID 9043658, 9211928, 10231032, 10358929, 11493657]; PIK3C2B [PMID 9043658, 9211928, 9830063, 10231032, 10358929, 11493657]; PIK3C2G [PMID 9043658, 9211928, 10231032, 10358929, 11493657]; PIK3C3 [PMID 1374684, 1381348, 2466336, 2833705, 7543144, 7624799 and 124 more]; PIK3CA [PMID 164238, 1374684, 1381348, 2174051, 2466336, 2538472 and 134 more]; PIK3CB [PMID 164238, 1374684, 1381348, 2174051, 2466336, 2538472 and 130 more]; PIK3CD [PMID 164238, 1372019, 1374684, 1381348, 2174051, 2466336 and 133 more]; PIK3CG [PMID 164238, 1374684, 1381348, 2174051, 2466336, 2538472 and 133 more]; PIK3R1 [PMID 164238, 1372019, 1374684, 1381348, 2174051, 2466336 and 134 more]; PIK3R2 [PMID 164238, 1374684, 1381348, 2174051, 2466336, 2538472 and 128 more]; PIK3R3 [PMID 164238, 1374684, 1381348, 2174051, 2466336, 2538472 and 130 more]; PIK3R5 [PMID 164238, 1374684, 1381348, 2174051, 2466336, 2538472 and 128 more]; PIP5K1A [PMID 9211928, 9367159, 9660759, 10231032, 10358929, 11493657 and 5 more]; PIP5K1B [PMID 9211928, 9367159, 9660759, 10231032, 10358929, 11493657 and 5 more]; PIP5K1C [PMID 9211928, 9367159, 9660759, 10231032, 10358929, 11493657 and 5 more]; PLCB3 [PMID 164238, 1333955, 1374290, 1376928, 1599430, 1644792 and 50 more]; PLCB4 [PMID 164238, 1333955, 1644792, 2167438, 2538472, 2550068 and 42 more]; PLCD1 [PMID 164238, 1333955, 1644792, 2167438, 2538472, 2550068 and 39 more]; PLCD3 [PMID 164238, 1333955, 1644792, 2167438, 2538472, 2550068 and 38 more]; PLCD4 [PMID 164238, 1644792, 2167438, 2538472, 7607669, 7612006 and 22 more]; PLCE1 [PMID 164238, 1333955, 1644792, 2167438, 2538472, 2550068 and 38 more]; PLCG1 [PMID 164238, 1333955, 1644792, 2167438, 2538472, 2550068 and 42 more].
PIP4K2A catalyses a step that precedes the step catalysed by PLCG2 [PMID 164238, 1333955, 1374290, 1374684, 1376928, 1381348 and 171 more]; PLCH1 [PMID 164238, 1333955, 1644792, 2167438, 2538472, 2550068 and 38 more]; PLCH2 [PMID 164238, 1333955, 1644792, 2167438, 2538472, 2550068 and 38 more]; PLCL1 [PMID 164238, 1644792, 2167438, 7607669, 7612006, 7633416 and 20 more]; PLCXD2 [PMID 164238, 1644792, 2167438, 7607669, 7612006, 7633416 and 20 more]; PLCZ1 [PMID 164238, 1333955, 1644792, 2167438, 2538472, 2550068 and 38 more]; PLD1 [PMID 3135804, 9211928, 10231032, 10358929, 11493657]; TPTE2 [PMID 2538472, 7556092, 9211928, 9367159, 9367831, 10231032 and 2 more].
PIP4K2A controls consumption of 1-phosphatidyl-1D-myo-inositol 3,4,5-trisphosphate(7-) [PMID 9211928, 10231032, 10358929, 11493657]; 1-phosphatidyl-1D-myo-inositol 3,5-bisphosphate(5-) [PMID 9211928, 10231032, 10358929, 11493657]; 1-phosphatidyl-1D-myo-inositol 3-phosphate(3-) [PMID 9211928, 9367159, 9660759, 10231032, 10358929, 11493657 and 4 more]; 1-phosphatidyl-1D-myo-inositol 4-phosphate(3-) [PMID 164238, 7852364, 8841185, 8955136]; 1-phosphatidyl-1D-myo-inositol 5-phosphate(3-) [PMID 9211928, 9367159, 10231032, 10358929, 10698683, 11493657 and 6 more]; 1-phosphatidyl-1D-myo-inositol(1-) [PMID 9211928, 10231032, 10358929, 11493657].
PIP4K2A controls production of 1-phosphatidyl-1D-myo-inositol 3,4,5-trisphosphate(7-) [PMID 9211928, 10231032, 10358929, 11493657]; 1-phosphatidyl-1D-myo-inositol 3,5-bisphosphate(5-) [PMID 9211928, 10231032, 10358929, 11493657]; 1-phosphatidyl-1D-myo-inositol 3-phosphate(3-) [PMID 9211928, 10231032, 10358929, 11493657]; 1-phosphatidyl-1D-myo-inositol 4,5-bisphosphate [PMID 164238, 2538472, 7852364, 8841185, 8955136, 9367159]; 1-phosphatidyl-1D-myo-inositol 5-phosphate(3-) [PMID 9211928, 10231032, 10358929, 11493657]; 1-phosphatidyl-1D-myo-inositol(1-) [PMID 9211928, 10231032, 10358929, 11493657].